MNXR179819: R_L_Glutamate_tRNA_Glu__ligase__AMP_forming_

Reaction: 22 diphosphate + 43 AMP + 6 L-Glutamyl-tRNA-Glu = 33 ATP + 26 L-glutamate + 12 a tRNAglu
Not balanced or not checked.
Compounds:
- diphosphate (MNXM11; chebi:33019), HO7P2, charge -3, SMILES [H]OP(=O)([O-])OP(=O)([O-])[O-]
- AMP (MNXM728294; chebi:456215), C10H12N5O7P, charge -2, SMILES NC1=NC=NC2=C1N=CN2[C@@H]1O[C@H](COP(=O)([O-])[O-])[C@@H](O)[C@H]1O
- L-Glutamyl-tRNA-Glu (MNXM731037; seedM:cpd12227)
- ATP (MNXM3; chebi:30616), C10H12N5O13P3, charge -4, SMILES NC1=NC=NC2=C1N=CN2[C@@H]1O[C@H](COP(=O)([O-])OP(=O)([O-])OP(=O)([O-])[O-])[C@@H](O)[C@H]1O
- L-glutamate (MNXM741173; chebi:29985), C5H8NO4, charge -1, SMILES [NH3+][C@@H](CCC(=O)[O-])C(=O)[O-]
- a tRNAglu (MNXM90886; metacycM:GLT-tRNAs), C28H34N11O21P3*, charge -3, SMILES [*]OP(=O)([O-])OC[C@H]1O[C@@H](N2C=CC(N)=NC2=O)[C@H](O)[C@@H]1OP(=O)([O-])OC[C@H]1O[C@@H](N2C=CC(N)=NC2=O)[C@H](O)[C@@H]1OP(=O)([O-])OC[C@H]1O[C@@H](N2C=NC3=C(N)N=CN=C32)[C@H](O)[C@@H]1O

The same reaction in each source database:
- ModelSEED rxn31475 (R_L_Glutamate_tRNA_Glu__ligase__AMP_forming_; R_L_Glutamate_tRNA_Glu_ligase__AMP_forming_; R_R05578_c): 33 ATP + 26 L-Glutamate + 12 tRNA-Glu = 22 PPi + 43 AMP + 39 H+ + 6 L-Glutamyl-tRNA-Glu
